FMN regulon
Chloroflexus sp. Y-400-fl, RegPrecise 3

Biological process: Riboflavin biosynthesis
Effector: Flavin mononucleotide
Regulator family: RF00050
Regulog: FMN - Chloroflexia
Regulator type: RNA regulatory element
Size: 6 genes in 2 operons
Method: comparative genomics reconstruction; positions are relative to the first gene's start codon

Regulated operons:
Operon ribX-ribY
  Element: ACGATCTTCGGGGCA... at -279 (score 106.7)
  ribX (Chy400_0882): Predicted riboflavin ABC transporter, transmembrane component RibX
  ribY (Chy400_0883): Predicted riboflavin ABC transporter, substrate-binding component RibY
Operon ribD-ribE-ribBA-ribH
  Element: AAGACCTTCGGGGCA... at -283 (score 111.8)
  ribD (Chy400_2370): Diaminohydroxyphosphoribosylaminopyrimidine deaminase (EC 3.5.4.26) / 5-amino-6-(5-phosphoribosylamino)uracil reductase (EC 1.1.1.193)
  ribE (Chy400_2371): Riboflavin synthase alpha chain (EC 2.5.1.9)
  ribBA (Chy400_2372): 3,4-dihydroxy-2-butanone 4-phosphate synthase (EC 4.1.99.12) / GTP cyclohydrolase II (EC 3.5.4.25)
  ribH (Chy400_2373): 6,7-dimethyl-8-ribityllumazine synthase (EC 2.5.1.9)
